ZNF283 (Homo sapiens): relations recorded in Comparative Toxicogenomics Database

ZNF283 is affected by Arsenic Trioxide [PMID 20458559]; Lactic Acid [PMID 30851411]; benzo[a]pyrene [PMID 27901495]; cadmium atom [PMID 35301059]; cyclosporin A [PMID 20106945]; formaldehyde [PMID 20655997]; hydrogen peroxide [PMID 20044591]; silicon dioxide [PMID 25895662]; urethane [PMID 28818685].